Il6ra: innate immunity interactions
Curated in InnateDB. Organism: Mus musculus.

- Stat3 physically associates with Il6ra gene (physical association; Il6ra DNA). chromatin immunoprecipitation array, T-helper 17 cell, spleen, PMID 20493732